Sulfonamides
Oryctolagus cuniculus, Comparative Toxicogenomics Database, MeSH D013449

Effects on cell and tissue processes:
- Sulfonamides results in decreased positive regulation of cap-dependent translational initiation, in Reticulocytes, Cell-Free System (PMID 27592390)
